Oxidative phosphorylation (SBML model, repository wikipathways/sr24-curation)

Publication: PMID 14641005, PMID 7654171, PMID 11771674, PMID 4291593, PMID 11340051, PMID 3881803, PMID 10600673, PMID 4381909, PMID 388618

Oxidative phosphorylation is the process in which ATP is formed as a result of the transfer of electrons from NADH or FADH2 to O2 by a series of electron carriers. This process, which takes place in mitochondria, is the major source of ATP in aerobic organisms. [https://www.ncbi.nlm.nih.gov/books/NBK21208/]
Proteins on this pathway have targeted assays available via the [https://assays.cancer.gov/available_assays?wp_id=WP623 CPTAC Assay Portal] Metabolic Process
[ARROW:d0955] Curved connections are not supported.


Species
- ND4L: symbol species_0; initial 0; GeneID 4539
- NDUFS3: symbol species_1; initial 0; GeneID 4722
- ND4: symbol species_2; initial 0; GeneID 4538
- ATP6AP2: symbol species_3; initial 0; GeneID 10159
- CI-42KD: symbol species_4; initial 0; GeneID 4705
- FASN2A: symbol species_5; initial 0; GeneID 4706
- ATP5B: symbol species_6; initial 0; GeneID 506
- CI-SGDH: symbol species_7; initial 0; GeneID 4711
- Hydrogen: symbol species_8; initial 0; CHEBI:15378
- ATP5G3: symbol species_9; initial 0; GeneID 518
- B18: symbol species_10; initial 0; GeneID 4713
- ATP6AP1: symbol species_11; initial 0; GeneID 537
- ATP5D: symbol species_12; initial 0; GeneID 513
- ATP5G2: symbol species_13; initial 0; GeneID 517
- ATP5O: symbol species_14; initial 0; GeneID 539
- CI-75Kd: symbol species_15; initial 0; GeneID 4719
- ND3: symbol species_16; initial 0; GeneID 4537
- B17: symbol species_17; initial 0; GeneID 4712
- ATP: symbol species_18; initial 0; HMDB HMDB0000538
- NDUFA2: symbol species_19; initial 0; GeneID 4695
- KFYI: symbol species_20; initial 0; GeneID 4717
- CI-51kD: symbol species_21; initial 0; GeneID 4723
- ATP5S: symbol species_22; initial 0; GeneID 27109
- ND6: symbol species_23; initial 0; GeneID 4541
- B22: symbol species_24; initial 0; GeneID 4715
- B14: symbol species_25; initial 0; GeneID 4700
- cf0ee: symbol species_26; initial 0
- B14.5b: symbol species_27; initial 0; GeneID 4718
- ATP5I: symbol species_28; initial 0; GeneID 521
- ND1: symbol species_29; initial 0; GeneID 4535
- ATP5G1: symbol species_30; initial 0; GeneID 516
- AQDQ: symbol species_31; initial 0; GeneID 4724
- ATP5G1: symbol species_32; initial 0; GeneID 516
- ASHI: symbol species_33; initial 0; GeneID 4714
- ATP6: symbol species_34; initial 0; GeneID 4508
- B13: symbol species_35; initial 0; GeneID 4698
- ND5: symbol species_36; initial 0; GeneID 4540
- ADP: symbol species_37; initial 0; HMDB HMDB0001341
- fa6ff: symbol species_38; initial 0
- NDUFS8: symbol species_39; initial 0; GeneID 4728
- ATP5A1: symbol species_40; initial 0; GeneID 498
- MT-ATP8: symbol species_41; initial 0; Ensembl ENSG00000198744
- NDUFV2: symbol species_42; initial 0; GeneID 4729
- NUOMS: symbol species_43; initial 0; GeneID 56901
- NDUFS6: symbol species_44; initial 0; GeneID 4726
- ATP5E: symbol species_45; initial 0; GeneID 514
- NDUFS5: symbol species_46; initial 0; GeneID 4725
- NDUFS2: symbol species_47; initial 0; GeneID 4720
- NDUFB10: symbol species_48; initial 0; GeneID 4716
- CI-SGDH: symbol species_49; initial 0; GeneID 4707
- NDUFA4: symbol species_50; initial 0; GeneID 4697
- NDUFB4: symbol species_51; initial 0; GeneID 4710
- NDUFB2: symbol species_52; initial 0; GeneID 4708
- ATP5H: symbol species_53; initial 0; GeneID 10476
- ATP5J: symbol species_54; initial 0; GeneID 522
- ATP5F1: symbol species_55; initial 0; GeneID 515
- B9: symbol species_56; initial 0; GeneID 4696
- ND2: symbol species_57; initial 0; GeneID 4536
- NDUFS7: symbol species_58; initial 0; GeneID 374291
- B14.5a: symbol species_59; initial 0; GeneID 4701
- ATP5L: symbol species_60; initial 0; GeneID 10632
- B15: symbol species_61; initial 0; GeneID 4710
- GZMB: symbol species_62; initial 0; GeneID 3002
- MT-ATP6: symbol species_63; initial 0; Ensembl ENSG00000198899
- NDUFV3: symbol species_64; initial 0; GeneID 4731
- NADH: symbol species_65; initial 0; HMDB HMDB0001487
- NAD: symbol species_66; initial 0; HMDB HMDB0000902
- NDUFA11: symbol species_67; initial 0; GeneID 126328
- ATP5J2: symbol species_68; initial 0; GeneID 9551
- NDUFA8: symbol species_69; initial 0; GeneID 4702
- NDUFA9: symbol species_70; initial 0; GeneID 4704

Reactions
1. c01e8 (biochemical reaction): NADH => NAD + Hydrogen
   catalyst: fa6ff
2. cdde1 (biochemical reaction): ADP + Hydrogen => ATP
   catalyst: cf0ee